Text mining of the figure suggests these Homo sapiens genes: GRK2, IQGAP1, RAC1, CRKL, DSG1, DSC1, DSP, JUP

Caption: DAMGO and morphine differentially assemble protein-interaction networks to control MOR spatiotemporal signaling. A, DAMGO activation of the MOR leads to rapid recruitment of GRK2 and β-arrestins and facilitates a redistribution of the MOR at the plasma membrane (). The DAMGO-stimulated receptor is in close proximity to IQGAP1, a large scaffolding protein that is required for the activation of Rac1 and nuclear ERK. IQGAP1 has been previously shown to bind both ERK and Rac1 (). The DAMGO-stimulated MOR also associates with the adaptor protein, CRKL, which is essential for the activation of both Rac1 and nuclear ERK. The activation of Rac1 and nuclear ERK (10 min) occurs prior to receptor internalization (30–60 min ()). B, in contrast, morphine activation of the MOR stimulates a Gαi/o–Gβγ–PKCα pathway, which increases the proximity of MOR to desmosomal proteins. Desmosomes are formed by two transmembrane proteins, DSC and DSG, which in turn interact with the intracellular proteins plakoglobin/JUP, plakophilin (PKP) and desmoplakin (DSP) (). The formation of stabilized desmosomal-like plasma membrane domains likely contributes to the inability of the morphine-stimulated MOR to redistribute and therefore controls the sustained increase in cytosolic ERK activity. Knockdown of DSC1 (green) or JUP (cyan) facilitated a transient increase in nuclear ERK in response to morphine, indicative of a redistribution of the receptor at the plasma membrane ().
Paper: Ligand-dependent spatiotemporal signaling profiles of the μ-opioid receptor are controlled by distinct protein-interaction networks. Srgjan Civciristov, et al. J Biol Chem. 2019 Nov 1;294(44):16198-16213. PMC6827304, Figure 5
Pathway figure: DAMGO and morphine differentially assemble protein-interaction networks to control MOR spatiotemporal signaling
